Polypeptide chain elongation in Nitrosospira multiformis (strain ATCC 25196 / NCIMB 11849 / C 71)

Class: Protein biosynthesis

Member: Elongation factor P, gene efp (Nmul_A1268), UniProt Q2Y9K0
  Location: Cytoplasm
  Function: Involved in peptide bond synthesis. Stimulates efficient translation and peptide-bond synthesis on native or reconstituted 70S ribosomes in vitro. Probably functions indirectly by altering the affinity of the ribosome for aminoacyl-tRNA, thus increasing their reactivity as acceptors for peptidyl transferase.
  Evidence for the pathway: by sequence model
